Organism: Saccharomyces cerevisiae S288c
Source: YEASTRACT+
Targets: 130 genes: 0 with DNA binding evidence, 130 with expression evidence, 0 with both
Sign: positive means that the factor raises the gene's expression

Microarray analysis - WT vs TF Deletion (indirect evidence; Reimand 2010, PMID 20385592). Strain BY4741; S288C; R1158. Condition: Standard YPD conditions Dataset ewxtracted from The Longhorn Array Database (LAD). Transcription factor gene deletion. Genes positively regulated (93):
PAU8, PAU24, VBA3, YCR099C, YCR102C, PAU3, RDS1, AAD3, YPD1, SSB1, YDR541C, PAU10, YRF1-2, YFL068W, YFL067W, YFL064C, SNO3, SNZ3, AAD6, YFR056C, IRC7, PAU11, YGR122C-A, PAU12, YRF1-3,
YHL050C, CUP1-1, CUP1-2, FLO5, PHO12, YHR219W, PAU14, YJL225C, PAU1, BAT2, AAD10, HXT16, YKL223W, YKL222C, SRY1, FAT3, MYO3, AYT1, PAU23, SPP382, YLR460C, PAU4, YLR462W, YRF1-4, YRF1-5,
YML131W, ERO1, YMR052C-A, HSC82, YRF1-6, YNL337W, DDI2, SNO2, SNZ2, AAD14, YNR065C, YNR068C, HXT17, AIF1, COS10, PAU6, AAD15, BDS1, PAU20, CSS3, ENB1, MCH4, GNT1, ATF1, YOR389W,
FEX1, PAU21, YRF1-7, FEX2, YPL278C, YPL277C, HSP82, SWI1, SGE1, PAU7, YAR062W, PHO11, YBL113C, YBL112C, KAR2, YOR343W-B, YPL060C-A, YLR410W-B

Microarray analysis - WT vs TF Deletion (indirect evidence; Reimand 2010, PMID 20385592). Strain BY4741; S288C; R1158. Condition: Standard YPD conditions Dataset ewxtracted from The Longhorn Array Database (LAD). Transcription factor gene deletion. Genes negatively regulated (37):
SMY2, MCM7, CDC1, YDR203W, MSC2, COX20, ATP5, NPR2, SPF1, HEM14, ZRT1, YGR139W, MRPS35, PUS6, YIL102C, IRC24, PBS2, SAP185, MRPL49, MIR1, YKL053W, YKR032W, POM33, RIC1, YLR297W,
COX8, RCH1, SAP30, YGP1, YNL017C, IZH4, IZH2, PHO80, TMA16, YOP1, PRY1, MPM1

Regulon: SAS4 regulon
Systematic name: YDR181C
Product: Sas4p
